MNXR174262: Escherichia coli endodeoxyribonuclease

Reaction: a supercoiled plasma DNA + H2O = Linear-DNA-Duplexes
Not balanced or not checked.
Compounds:
- a supercoiled plasma DNA (MNXM21941; metacycM:Supercoiled-Plasma-DNAs)
- H2O (WATER; mnx:WATER), H2O, charge 0, SMILES [H]O[H]
- Linear-DNA-Duplexes (MNXM732081; seedM:cpd27409)
EC numbers: 3.1.22.5 (deoxyribonuclease X)

The same reaction in each source database:
- ModelSEED rxn17823 (Escherichia coli endodeoxyribonuclease; 3.1.22.5-RXN.c; Escherichia coli endodeoxyribonuclease X; deoxyribonuclease X): H2O + Supercoiled-Plasma-DNAs = Linear-DNA-Duplexes
